Organism: Homo sapiens
Source: Lambert2018, tfcat annot

Members (5):
BMP4, BMP7, FOXE1, MED12, PER3

Category: Indeterminate - There is no evidence for or against this genes role as a TF;TF PPI